Published model iCR744: Biomass and maintenance functions
Organism: an organism that the file does not name
1 reaction.
The model file names no subsystems; reactions are grouped by the subsystem or pathway that their identifiers have in BiGG, VMH, KEGG or MetaCyc, so a group may be only a fragment of its pathway.

reaction | equation | compartment | EC | gene rule | PMID
ATPM: ATP maintenance requirment | atp + h2o => adp + h + pi | cytoplasm | 3.6.1.15, 3.6.1.3, 3.6.1.5 | - | -